# Neurooculorenal syndrome
KEGG disease H02981
Category: Congenital malformation

Neurooculorenal syndrome (NORS) is an autosomal recessive developmental disorder caused by mutations in the ROBO1 gene, characterized by kidney and genitourinary abnormalities, including unilateral or bilateral renal agenesis, vesicoureteral junction obstruction, vesicoureteral reflux, posterior urethral valve, genital malformations, and increased renal echogenicity. Additional clinical features are highly variable and may include neurodevelopmental disorders, intellectual disability, brain malformations, ocular anomalies, and cardiac defects.

## Genes
  ROBO1 (roundabout guidance receptor 1)

## Pathways
  Axon guidance (hsa04360)
  IGSF CAM signaling (hsa04517)

## Networks
  IgSF CAM signaling (nt06546)

## Classification
  Human diseases in ICD-11 classification > 20 Developmental anomalies > Multiple developmental anomalies or syndromes > LD2F  Syndromes with multiple structural anomalies, without predominant body system involvement
  Pathway-based classification of diseases > Cellular processes > nt06546  IgSF CAM signaling

## Cross-references
  ICD-11: LD2F.Y
  OMIM: 620305

## References
  Munch J et al. Biallelic pathogenic variants in roundabout guidance receptor 1 associate with syndromic congenital anomalies of the kidney and urinary tract. Kidney Int 101:1039-1053 (2022) doi:10.1016/j.kint.2022.01.028
  Rasmussen M et al. Targeted gene sequencing and whole-exome sequencing in autopsied fetuses with prenatally diagnosed kidney anomalies. Clin Genet 93:860-869 (2018) doi:10.1111/cge.13185
